Caption: A genetic model of the interaction between secondary wall defects and the SL biosynthetic pathway. SL biosynthesis begins with the conversion of β‐carotene into carlactone by the consecutive action of MAX3 and MAX4. Carlactone then acts as a precursor for the synthesis of species‐specific SL compounds. In Arabidopsis, biosynthesis and perception of MeCLA, a major active SL, have been well characterized. Carlactone is converted to carlactonoic acid by MAX1 and then to MeCLA by an unknown enzyme. MeCLA is then perceived by a receptor complex including MAX2 in order to regulate several plant processes (e.g., branch development). According to our model, secondary wall defects caused by alterations in cellulose and xylan biosynthesis trigger a irregular xylem syndrome as observed in the tbl29 mutant. Mutations in the MAX3 and MAX4 genes (in green) are able to suppress tbl29 suggesting that production of carlactone is required for the xylem collapse in this wall‐deficient mutant. In contrast, mutations in MAX1 or MAX2 (in red) fail to complement tbl29, suggesting that downstream steps in the MAX1‐mediated biosynthesis and MAX2‐mediated perception of SL would not be involved in this signaling. Dashed arrows indicate unknown steps. First, it is still unknown how secondary wall defects trigger the activation of the SL pathway. Second, it is unclear if carlactone directly or an unknown carlactone‐derived molecule regulates xylem development. Finally, we cannot exclude the possibility that MAX4 catalyzes the synthesis of a related compound/s (?), not necessarily derived from carlactone, regulating xylem development
Paper: Genetic dissection of cell wall defects and the strigolactone pathway in Arabidopsis. Vicente Ramírez, et al. Plant Direct. 2019 Jun;3(6):e00149. PMC6589044, F6
Pathway figure: A genetic model of the interaction between secondary wall defects and the SL biosynthetic pathway
